Etoposide (part 5 of 5)
Homo sapiens, Comparative Toxicogenomics Database, MeSH D005047

- Etoposide results in decreased fat cell differentiation, in Bone Marrow, Mesenchymal Stem Cells, Cells, Cultured (PMID 39531065)
- [Etoposide affects mitotic cell cycle process] which results in increased G2/M transition of mitotic cell cycle, in Lung, Cell Line, Tumor (PMID 36719094)
- EPO protein inhibits the reaction [[Etoposide affects glutathione metabolic process] which results in decreased abundance of Glutathione], in Kidney (PMID 29069929)
- EPO protein inhibits the reaction [[Etoposide affects glutathione metabolic process] which results in decreased abundance of Glutathione], in Liver (PMID 29069929)
- Etoposide inhibits the reaction [entinostat results in increased histone H3-K9 acetylation], in HCT116 Cells (PMID 25699604)
- Etoposide inhibits the reaction [trichostatin A results in increased histone H3-K9 acetylation], in HCT116 Cells (PMID 25699604)
- Etoposide inhibits the reaction [entinostat results in increased histone H4-K5 acetylation], in HCT116 Cells (PMID 25699604)
- Etoposide inhibits the reaction [trichostatin A results in increased histone H4-K5 acetylation], in HCT116 Cells (PMID 25699604)
- Etoposide results in increased homotypic cell-cell adhesion, in Lung, Cell Line, Tumor (PMID 33969609)
- FTL protein affects the reaction [Etoposide results in increased homotypic cell-cell adhesion], in Lung, Cell Line, Tumor (PMID 33969609)
- [Colforsin co-treated with Theophylline] inhibits the reaction [Etoposide results in increased intracellular pH reduction], in U937 Cells (PMID 9454737)
- Etoposide results in increased intracellular pH reduction, in U937 Cells (PMID 9454737)
- 1-cyclopropyl-4-(4-((5-methyl-3-(3-(4-(trifluoromethoxy)phenyl)-1,2,4-oxadiazol-5-yl)-1H-pyrazol-1-yl)methyl)pyridin-2-yl)piperazine inhibits the reaction [[Etoposide affects iron ion homeostasis] which results in decreased abundance of Iron], in Lung, Cell Line, Tumor, Lysosomes (PMID 33969609)
- ARNT protein affects the reaction [[Etoposide affects iron ion homeostasis] which results in decreased abundance of Iron], in Lung, Cell Line, Tumor, Lysosomes (PMID 33969609)
- Etoposide affects iron ion homeostasis, in Lung, Cell Line, Tumor, Lysosomes (PMID 33969609)
- [Etoposide affects iron ion homeostasis] which results in decreased abundance of Iron, in Lung, Cell Line, Tumor, Lysosomes (PMID 33969609)
- FTL protein inhibits the reaction [[Etoposide affects iron ion homeostasis] which results in decreased abundance of Iron], in Lung, Cell Line, Tumor, Lysosomes (PMID 33969609)
- HIF1A protein affects the reaction [[Etoposide affects iron ion homeostasis] which results in decreased abundance of Iron], in Lung, Cell Line, Tumor, Lysosomes (PMID 33969609)
- EPO protein inhibits the reaction [[Etoposide affects lipid catabolic process] which results in increased abundance of Malondialdehyde], in Kidney (PMID 29069929)
- EPO protein inhibits the reaction [[Etoposide affects lipid catabolic process] which results in increased abundance of Malondialdehyde], in Liver (PMID 29069929)
- Etoposide results in increased lipid droplet formation, in Hep G2 Cells (PMID 39778647)
- Etoposide results in increased micronucleus organization, in MCF-7 Cells (PMID 29362861, 31515600)
- Etoposide results in increased micronucleus organization, in Breast, Cell Line, Tumor (PMID 29362861)
- Etoposide results in increased micronucleus organization, in Mammary Glands, Human, Cell Line, Tumor (PMID 31515600)
- Etoposide results in increased micronucleus organization, in HCT116 Cells (PMID 33961948)
- Etoposide results in increased mitochondrial ATP synthesis coupled electron transport, in Kidney Tubules, Proximal, Cell Line (PMID 26259609)
- Etoposide results in decreased mitochondrial membrane organization, in Myocytes, Cardiac, Stem Cells, Cells, Cultured (PMID 29397400)
- Etoposide affects mitotic cell cycle process, in Lung, Cell Line, Tumor (PMID 36719094)
- Etoposide affects mitotic cell cycle process, in Bone Marrow, Mesenchymal Stem Cells, Cells, Cultured (PMID 39531065)
- [Etoposide affects mitotic cell cycle process] which results in decreased mitotic G1 phase, in Bone Marrow, Mesenchymal Stem Cells, Cells, Cultured (PMID 39531065)
- [Etoposide results in decreased positive regulation of mitotic cell cycle phase transition] which results in increased mitotic S phase, in Neural Stem Cells, Cell Line, Tumor (PMID 27840903)
- [NFE2L2 protein results in decreased susceptibility to Etoposide] which results in increased negative regulation of apoptotic process, in Lung, Cell Line, Tumor (PMID 33148531)
- trigonelline inhibits the reaction [[NFE2L2 protein results in decreased susceptibility to Etoposide] which results in increased negative regulation of apoptotic process], in Lung, Cell Line, Tumor (PMID 33148531)
- [Doxorubicin results in decreased response to doxorubicin] inhibits the reaction [Etoposide results in increased negative regulation of cell population proliferation], in Intestine, Large, Cell Line, Tumor (PMID 31563593)
- Etoposide affects negative regulation of cell population proliferation, in Skin, Cell Line, Tumor (PMID 24196280)
- Etoposide results in increased negative regulation of cell population proliferation, in Hep G2 Cells (PMID 29933105)
- Etoposide results in increased negative regulation of cell population proliferation, in T-Lymphocytes, Tumor Cells, Cultured (PMID 29200404)
- Etoposide results in increased negative regulation of cell population proliferation, in Intestine, Large, Cell Line, Tumor (PMID 31563593)
- Etoposide results in increased negative regulation of cell population proliferation, in Lung, Cell Line, Tumor (PMID 33148531)
- Etoposide results in increased negative regulation of cell population proliferation, in Jurkat Cells (PMID 32866568)
- Etoposide results in increased negative regulation of cell population proliferation, in THP-1 Cells (PMID 32866568)
- Etoposide results in increased negative regulation of cell population proliferation, in Bone and Bones, Cell Line, Tumor (PMID 35483669)
- [geraniol results in increased susceptibility to Etoposide] which results in increased negative regulation of cell population proliferation, in PC-3 Cells (PMID 21371438)
- Resveratrol promotes the reaction [Etoposide affects negative regulation of cell population proliferation], in Skin, Cell Line, Tumor (PMID 24196280)
- sodium arsenite promotes the reaction [Etoposide results in increased negative regulation of cell population proliferation], in Jurkat Cells (PMID 32866568)
- sodium arsenite promotes the reaction [Etoposide results in increased negative regulation of cell population proliferation], in THP-1 Cells (PMID 32866568)
- trigonelline promotes the reaction [Etoposide results in increased negative regulation of cell population proliferation], in Lung, Cell Line, Tumor (PMID 33148531)
- [trigonelline co-treated with Etoposide] results in increased negative regulation of mitochondrial membrane potential, in Lung, Cell Line, Tumor (PMID 33148531)
- Etoposide results in increased negative regulation of mitotic cell cycle, in Fibroblasts, Cell Line (PMID 26028148)
- Etoposide results in increased negative regulation of mitotic cell cycle, in Liver, Hematopoietic Stem Cells (PMID 26198043)
- Etoposide results in increased NF-kappaB binding, in U937 Cells (PMID 9454737)
- Etoposide results in increased nitric oxide biosynthetic process, in Kidney Tubules, Proximal, Cell Line (PMID 26259609)
- pifithrin promotes the reaction [Etoposide results in increased nitric oxide biosynthetic process], in Kidney Tubules, Proximal, Cell Line (PMID 26259609)
- Aclarubicin inhibits the reaction [Etoposide results in increased nucleic acid phosphodiester bond hydrolysis], in HT29 Cells (PMID 11062742)
- Aclarubicin inhibits the reaction [Etoposide results in increased nucleic acid phosphodiester bond hydrolysis], in HL-60 Cells (PMID 11062742)
- Estrogens promotes the reaction [Etoposide results in increased nucleic acid phosphodiester bond hydrolysis], in Breast, Cell Line, Tumor (PMID 2825970)
- Etoposide promotes the reaction [TOP2A protein results in increased nucleic acid phosphodiester bond hydrolysis] (PMID 21413765)
- Etoposide promotes the reaction [TOP2B protein results in increased nucleic acid phosphodiester bond hydrolysis] (PMID 21413765)
- Etoposide results in increased nucleic acid phosphodiester bond hydrolysis, in Breast, Cell Line, Tumor (PMID 2825970)
- Etoposide results in increased nucleic acid phosphodiester bond hydrolysis, in HT29 Cells (PMID 11062742)
- Etoposide results in increased nucleic acid phosphodiester bond hydrolysis, in HL-60 Cells (PMID 11062742)
- Novobiocin inhibits the reaction [Estrogens promotes the reaction [Etoposide results in increased nucleic acid phosphodiester bond hydrolysis]], in Breast, Cell Line, Tumor (PMID 2825970)
- Etoposide results in decreased ossification, in Bone Marrow, Mesenchymal Stem Cells, Cells, Cultured (PMID 39531065)
- Etoposide results in increased positive regulation of apoptotic DNA fragmentation, in HL-60 Cells (PMID 9727944)
- benzyloxycarbonyl-isoleucyl-glutamyl-threonyl-aspartic acid fluoromethyl ketone inhibits the reaction [Etoposide results in increased positive regulation of apoptotic process], in T-Lymphocytes, Cell Line, Tumor (PMID 22010212)
- CASP8 protein promotes the reaction [Etoposide results in increased positive regulation of apoptotic process], in T-Lymphocytes, Cell Line, Tumor (PMID 22010212)
- CYP26A1 protein inhibits the reaction [Etoposide results in increased positive regulation of apoptotic process], in HeLa Cells (PMID 15703382)
- CYP26A1 protein inhibits the reaction [Tretinoin promotes the reaction [Etoposide results in increased positive regulation of apoptotic process]], in HeLa Cells (PMID 15703382)
- Etoposide promotes the reaction [Gold results in increased positive regulation of apoptotic process], in HeLa Cells (PMID 19760634)
- Etoposide promotes the reaction [Nanotubes, Carbon results in increased positive regulation of apoptotic process], in HeLa Cells (PMID 19760634)
- Etoposide promotes the reaction [Silver results in increased positive regulation of apoptotic process], in HeLa Cells (PMID 19760634)
- Etoposide results in increased positive regulation of apoptotic process, in Cell Line, Tumor (PMID 22684020)
- Etoposide results in increased positive regulation of apoptotic process, in Dermis, Microvessels, Endothelial Cells, Cell Line, Transformed (PMID 25447644)
- Etoposide results in increased positive regulation of apoptotic process, in Lung, Epithelial Cells, Cell Line, Tumor (PMID 25451571)
- Etoposide results in increased positive regulation of apoptotic process, in MCF-7 Cells (PMID 25446499)
- Etoposide results in increased positive regulation of apoptotic process, in T-Lymphocytes, Cell Line, Tumor (PMID 22010212)
- Etoposide results in increased positive regulation of apoptotic process, in HeLa Cells (PMID 15703382)
- Etoposide results in increased positive regulation of apoptotic process, in Neural Stem Cells, Cell Line, Tumor (PMID 27840903)
- Tretinoin promotes the reaction [Etoposide results in increased positive regulation of apoptotic process], in HeLa Cells (PMID 15703382)
- [[trigonelline results in increased response to antineoplastic agent] which results in increased susceptibility to Etoposide] which results in increased positive regulation of apoptotic process, in Lung, Cell Line, Tumor (PMID 33148531)
- Etoposide results in increased positive regulation of ATP biosynthetic process, in Kidney Tubules, Proximal, Cell Line (PMID 26259609)
- 2-(4-morpholinyl)-8-phenyl-4H-1-benzopyran-4-one promotes the reaction [Etoposide results in increased positive regulation of cell death], in Lung, Cell Line, Tumor (PMID 26046675)
- Etoposide results in increased positive regulation of cell death, in Prostate, Cell Line, Tumor (PMID 25446499)
- Etoposide results in increased positive regulation of cell death, in HeLa Cells (PMID 25446499)
- Etoposide results in increased positive regulation of cell death, in HCT116 Cells (PMID 25446499, 29471073)
- Etoposide results in increased positive regulation of cell death, in HEK293 Cells (PMID 25446499)
- Etoposide results in increased positive regulation of cell death, in Fibroblasts (PMID 26259609)
- Etoposide results in increased positive regulation of cell death, in Monocytes, Cell Line, Tumor (PMID 26708503)
- Etoposide results in increased positive regulation of cell death, in Lung, Cell Line, Tumor (PMID 26046675)
- Etoposide results in increased positive regulation of cell death, in Neural Stem Cells, Cell Line, Tumor (PMID 26124276)
- Etoposide results in increased positive regulation of cell death, in Bone and Bones, Mesenchymal Stem Cells, Cell Line, Tumor (PMID 28377212)
- KEAP1 mRNA promotes the reaction [Etoposide results in increased positive regulation of cell death], in Monocytes, Cell Line, Tumor (PMID 26708503)
- NFE2L2 mRNA inhibits the reaction [Etoposide results in increased positive regulation of cell death], in Monocytes, Cell Line, Tumor (PMID 26708503)
- pifithrin promotes the reaction [Etoposide results in increased positive regulation of cell death], in Fibroblasts (PMID 26259609)
- Resveratrol promotes the reaction [Etoposide results in increased positive regulation of cell death], in Lung, Cell Line, Tumor (PMID 26046675)
- U 0126 promotes the reaction [Etoposide results in increased positive regulation of cell death], in Lung, Cell Line, Tumor (PMID 26046675)
- 2-(4-morpholinyl)-8-phenyl-4H-1-benzopyran-4-one promotes the reaction [Etoposide results in decreased positive regulation of cell population proliferation], in Lung, Cell Line, Tumor (PMID 26046675)
- Etoposide results in decreased positive regulation of cell population proliferation, in Myeloid Progenitor Cells, Cell Line, Tumor (PMID 25084985, 27807322)
- Etoposide results in decreased positive regulation of cell population proliferation, in Lung, Cell Line, Tumor (PMID 26046675)
- Etoposide results in decreased positive regulation of cell population proliferation, in Neural Stem Cells, Cell Line, Tumor (PMID 27840903)
- HMGB1 protein inhibits the reaction [Etoposide results in decreased positive regulation of cell population proliferation], in Myeloid Progenitor Cells, Cell Line, Tumor (PMID 27807322)
- MAP2K1 protein inhibits the reaction [[Resveratrol co-treated with Etoposide] results in decreased positive regulation of cell population proliferation], in Lung, Cell Line, Tumor (PMID 26046675)
- MAP2K2 protein inhibits the reaction [[Resveratrol co-treated with Etoposide] results in decreased positive regulation of cell population proliferation], in Lung, Cell Line, Tumor (PMID 26046675)
- [Resveratrol co-treated with Etoposide] results in decreased positive regulation of cell population proliferation, in Lung, Cell Line, Tumor (PMID 26046675)
- Resveratrol promotes the reaction [Etoposide results in decreased positive regulation of cell population proliferation], in Lung, Cell Line, Tumor (PMID 26046675)
- U 0126 promotes the reaction [Etoposide results in decreased positive regulation of cell population proliferation], in Lung, Cell Line, Tumor (PMID 26046675)
- Etoposide results in increased positive regulation of centrosome duplication, in Lymphocytes, Cell Line (PMID 25821186)
- Etoposide results in increased positive regulation of DNA damage response, signal transduction by p53 class mediator, in Kidney Tubules, Proximal, Cell Line (PMID 26259609)
- Etoposide results in increased positive regulation of DNA damage response, signal transduction by p53 class mediator, in Connective Tissue, Cell Line, Tumor (PMID 25078064)
- Etoposide results in increased positive regulation of ERK1 and ERK2 cascade, in Lung, Cell Line, Tumor (PMID 26046675)
- Resveratrol inhibits the reaction [Etoposide results in increased positive regulation of ERK1 and ERK2 cascade], in Lung, Cell Line, Tumor (PMID 26046675)
- Etoposide results in increased positive regulation of glutathione peroxidase activity, in Lung, Epithelial Cells, Cell Line, Tumor (PMID 25451571)
- [NFE2L2 protein results in decreased susceptibility to Etoposide] which results in increased positive regulation of mitochondrial membrane potential, in Lung, Cell Line, Tumor (PMID 33148531)
- trigonelline inhibits the reaction [[NFE2L2 protein results in decreased susceptibility to Etoposide] which results in increased positive regulation of mitochondrial membrane potential], in Lung, Cell Line, Tumor (PMID 33148531)
- Etoposide results in decreased positive regulation of mitotic cell cycle phase transition, in Neural Stem Cells, Cell Line, Tumor (PMID 27840903)
- Etoposide affects positive regulation of necrotic cell death, in Skin, Cell Line, Tumor (PMID 24196280)
- Etoposide results in increased positive regulation of necrotic cell death, in Lung, Epithelial Cells, Cell Line, Tumor (PMID 25451571)
- Etoposide results in increased positive regulation of reactive oxygen species biosynthetic process, in Lung, Epithelial Cells, Cell Line, Tumor (PMID 25451571)
- Etoposide results in increased positive regulation of reactive oxygen species biosynthetic process, in Lung, Cell Line, Tumor (PMID 33148531)
- trigonelline promotes the reaction [Etoposide results in increased positive regulation of reactive oxygen species biosynthetic process], in Lung, Cell Line, Tumor (PMID 33148531)
- Etoposide results in increased positive regulation of response to DNA damage stimulus, in Jurkat Cells (PMID 32866568)
- Etoposide results in increased positive regulation of response to DNA damage stimulus, in THP-1 Cells (PMID 32866568)
- [Etoposide results in increased positive regulation of response to DNA damage stimulus] which results in increased activity of PARP1 protein, in Jurkat Cells (PMID 32866568)
- [Etoposide results in increased positive regulation of response to DNA damage stimulus] which results in increased activity of PARP1 protein, in THP-1 Cells (PMID 32866568)
- sodium arsenite inhibits the reaction [Etoposide results in increased positive regulation of response to DNA damage stimulus], in Jurkat Cells (PMID 32866568)
- sodium arsenite inhibits the reaction [Etoposide results in increased positive regulation of response to DNA damage stimulus], in THP-1 Cells (PMID 32866568)
- sodium arsenite inhibits the reaction [[Etoposide results in increased positive regulation of response to DNA damage stimulus] which results in increased activity of PARP1 protein], in Jurkat Cells (PMID 32866568)
- sodium arsenite inhibits the reaction [[Etoposide results in increased positive regulation of response to DNA damage stimulus] which results in increased activity of PARP1 protein], in THP-1 Cells (PMID 32866568)
- Etoposide results in increased positive regulation of superoxide dismutase activity, in Lung, Epithelial Cells, Cell Line, Tumor (PMID 25451571)
- Etoposide results in increased programmed DNA elimination by chromosome breakage, in Lymphocytes, Cell Line (PMID 25821186)
- Etoposide results in increased protein-DNA complex assembly, in HT29 Cells (PMID 34635930)
- EPO protein inhibits the reaction [Etoposide results in increased protein oxidation], in Kidney (PMID 29069929)
- EPO protein inhibits the reaction [Etoposide results in increased protein oxidation], in Liver (PMID 29069929)
- 3',4'-dihydroxyflavone analog inhibits the reaction [Etoposide results in increased reactive oxygen species biosynthetic process], in Keratinocytes, Cell Line, Transformed (PMID 16014620)
- 5,15-diphenylporphyrin inhibits the reaction [Etoposide results in increased reactive oxygen species biosynthetic process], in MCF-7 Cells (PMID 29362861)
- Acetylcysteine inhibits the reaction [Etoposide results in increased reactive oxygen species biosynthetic process], in Keratinocytes, Cell Line, Transformed (PMID 16014620)
- Etoposide results in increased reactive oxygen species biosynthetic process, in Kidney Tubules, Proximal, Cell Line (PMID 26259609)
- Etoposide results in increased reactive oxygen species biosynthetic process, in Keratinocytes, Cell Line, Transformed (PMID 16014620)
- Etoposide results in increased reactive oxygen species biosynthetic process, in Myocytes, Cardiac, Stem Cells, Cells, Cultured (PMID 29397400)
- Etoposide results in increased reactive oxygen species biosynthetic process, in MCF-7 Cells (PMID 29362861)
- kaempferol promotes the reaction [Etoposide results in increased reactive oxygen species biosynthetic process], in Keratinocytes, Cell Line, Transformed (PMID 16014620)
- pifithrin inhibits the reaction [Etoposide results in increased reactive oxygen species biosynthetic process], in Kidney Tubules, Proximal, Cell Line (PMID 26259609)
- Etoposide results in increased reactive oxygen species metabolic process, in Breast, Cell Line, Tumor (PMID 23824011)
- Etoposide results in increased regulation of cell cycle, in Kidney Tubules, Proximal, Cell Line (PMID 26259609)
- Etoposide affects regulation of DNA-templated transcription, in Bone and Bones, Cell Line, Tumor (PMID 35483669)
- Etoposide affects regulation of glycolytic process, in HL-60 Cells (PMID 9727944)
- [Etoposide affects regulation of glycolytic process] which results in increased abundance of fructose-1,6-diphosphate, in HL-60 Cells (PMID 9727944)
- Etoposide affects regulation of heart contraction, in Myocytes, Cardiac, Stem Cells, Cells, Cultured (PMID 29397400)
- liproxstatin-1 affects the reaction [Etoposide affects regulation of heart contraction], in Myocytes, Cardiac, Stem Cells, Cells, Cultured (PMID 29397400)
- pifithrin affects the reaction [Etoposide affects regulation of heart contraction], in Myocytes, Cardiac, Stem Cells, Cells, Cultured (PMID 29397400)
- [Cisplatin co-treated with Etoposide] results in decreased regulation of mitochondrial membrane potential, in Lung, Cell Line, Tumor (PMID 18676776)
- Etoposide affects regulation of mitochondrial membrane potential, in Chorion, Cell Line, Tumor (PMID 19492242)
- Etoposide affects regulation of mitochondrial membrane potential, in U937 Cells (PMID 9454737)
- Etoposide affects regulation of mitochondrial membrane potential, in Bone and Bones, Cell Line, Tumor (PMID 26055805)
- Etoposide affects regulation of mitochondrial membrane potential, in Myocytes, Cardiac, Stem Cells, Cells, Cultured (PMID 29397400)
- [Etoposide affects regulation of mitochondrial membrane potential] which results in increased expression of ARL6IP5, in Chorion, Cell Line, Tumor (PMID 19492242)
- Nicotine inhibits the reaction [[Cisplatin co-treated with Etoposide] results in decreased regulation of mitochondrial membrane potential], in Lung, Cell Line, Tumor (PMID 18676776)
- Resveratrol affects the reaction [Etoposide affects regulation of mitochondrial membrane potential], in Bone and Bones, Cell Line, Tumor (PMID 26055805)
- SRT1720 affects the reaction [Etoposide results in increased regulation of mitochondrial membrane potential], in Bone and Bones, Cell Line, Tumor (PMID 26055805)
- Etoposide affects regulation of nucleus size, in Myocytes, Cardiac, Stem Cells, Cells, Cultured (PMID 29397400)
- Etoposide affects regulation of phospholipid metabolic process, in HL-60 Cells (PMID 9727944)
- [Etoposide affects regulation of phospholipid metabolic process] which results in increased abundance of Cytidine Diphosphate, in HL-60 Cells (PMID 9727944)
- Etoposide affects regulation of purine nucleotide metabolic process, in HL-60 Cells (PMID 9727944)
- [Etoposide affects regulation of purine nucleotide metabolic process] which results in decreased abundance of NAD, in HL-60 Cells (PMID 9727944)
- [Doxorubicin results in decreased response to antineoplastic agent] which results in decreased susceptibility to Etoposide, in HL-60 Cells (PMID 27736728)
- [geraniol results in increased response to antineoplastic agent] which results in increased susceptibility to Etoposide, in PC-3 Cells (PMID 21371438)
- [Melphalan results in decreased response to antineoplastic agent] which results in decreased susceptibility to Etoposide, in Myeloid Progenitor Cells, Cell Line, Tumor (PMID 25351371)
- [trigonelline results in increased response to antineoplastic agent] which results in increased susceptibility to Etoposide, in Lung, Cell Line, Tumor (PMID 33148531)
- [Doxorubicin results in decreased response to doxorubicin] which results in decreased susceptibility to Etoposide, in Intestine, Large, Cell Line, Tumor (PMID 31563593)
- Etoposide results in decreased sarcomere organization, in Myocytes, Cardiac, Stem Cells, Cells, Cultured (PMID 29397400)
- Etoposide affects the reaction [CD40 protein affects translation], in HeLa Cells (PMID 15611226)
